Organism: Homo sapiens
Source: CollecTRI
Content: signed transcription factor to target gene interactions collected from curated and text-mined resources

Activated targets (1):
- MYH1 (myosin heavy chain 1): GEREDB; PMID 10024241

Targets with no sign in the literature, counted as activated by default (4):
- KCND2 (potassium voltage-gated channel subfamily D member 2): ExTRI; PMID 18815185
- MYL7 (myosin light chain 7): ExTRI; PMID 23725765
- SLIT1 (slit guidance ligand 1): ExTRI, GEREDB; PMID 12571096
- SOX2 (SRY-box transcription factor 2): GEREDB; PMID 19111617

Transcription factor: IRX4 (iroquois homeobox 4)
